Organism: Mycobacterium sp. JLS
Source: RegPrecise 3
Regulator type: Transcription factor
Regulation mode: repressor
Size: 6 genes in 1 operons
Method: comparative genomics reconstruction; positions are relative to the first gene's start codon

Regulated operons:
Operon rhaM-Mjls_4773-Mjls_4772-rhaEW-Mjls_4770-Mjls_4769
  Site: GTATTGAAACGTTTCAACCC at -35 (score 7.1)
  rhaM (Mjls_4774): L-rhamnose mutarotase
  Mjls_4773: Predicted L-rhamnose permease RhaY
  Mjls_4772: Predicted L-rhamnose isomerase RhaI (EC 5.3.1.14)
  rhaEW (Mjls_4771): Predicted rhamnulose-1-phosphate aldolase (EC 4.1.2.19) / Predicted lactaldehyde dehydrogenase (EC 1.2.1.22)
  Mjls_4770: Rhamnulokinase (EC 2.7.1.5)
  Mjls_4769: Transcriptional regulator of rhamnose utilization, LacI family

Regulon: RhaR regulon
Biological process: Rhamnose utilization
Effector: Rhamnose
Regulator family: LacI
Regulator locus tag: Mjls_4769
Regulog: RhaR - Mycobacteriaceae
